Category: Hereditary Angioedema Types I and II
Organism: Homo sapiens
Source: DisGeNet, disease

Members (2):
1. C1S, SERPING1